Tbpl1 (MGI:MGI:1339946)
Organism: Mus musculus
Type: Gene Ontology causal activity model

Annotated activities:
- Tbpl1 acts causally upstream of or within spermatid nucleus differentiation (occurs in spermatid) [PMID 16765935]
- Tbpl1 acts causally upstream of or within acrosome assembly [PMID 11861477]
- Tbpl1 acts causally upstream of or within spermatogenesis [PMID 12062093]
- Tbpl1 acts causally upstream of or within dTTP biosynthetic process [PMID 11861477]
- Tbpl1 has protein binding; input Gtf2a1 [PMID 15927180]
- Tbpl1 has protein binding; input Gtf2a1l [PMID 15927180]
- Tbpl1 has protein binding; input Spata24 [PMID 18418073]
Other statements:
- Tbpl1 (located in cytoplasm (part of male germ cell)) [PMID 18418073]
- Tbpl1 (located in cytoplasm (part of testis)) [PMID 15927180]
- Tbpl1 (located in cytoplasm) [PMID 11861477]
- Tbpl1 (located in nucleus (part of male germ cell)) [PMID 18418073]
- Tbpl1 (located in nucleus) [PMID 11861477]
- Tbpl1 (part of transcription factor TFIIA complex (part of testis)) [PMID 15927180]